Text mining of the figure suggests these Homo sapiens genes: FUT1, NT5C2

Caption: The cartoon shows the percent inhibition of granulocyte-macrophage progenitors (GMP) cells at increasing doses of drug. The IC50 value derived from this experimental data represents the cumulative loss along the pathway leading to the formation of GMP, including drug impacts on the early progenitors, hematopoietic stem cells (HSC) and multi-potent progenitors (MPP). On the right, model-derived Emax and EC50 values represent the drug’s direct effect on cell-killing or anti-proliferation on individual cell types, including HSC, MPP and GMP. In the proposed modeling framework, it is possible to separate effects on a specific cell type, from propagated effects, such as loss of upstream progenitors. The color gradients above all curves represent the percent inhibition (red/yellow color) or percent decrease (blue/yellow color) and these colors are used in later figures.
Paper: An in vitro quantitative systems pharmacology approach for deconvolving mechanisms of drug-induced, multilineage cytopenias. Jennifer L. Wilson, et al. PLoS Comput Biol. 2020 Jul;16(7):e1007620. PMC7402526, Fig 1
Pathway figure: An in vitro quantitative systems pharmacology approach for deconvolving mechanisms of drug-induced, multilineage cytopenias
